Organism: Homo sapiens

Ligands in cell-cell communication lists:
1. CCL1 (C-C motif chemokine 1): listed by Baccin 2019 (via LIANA), CellCall (via LIANA), CellChatDB (via LIANA), CellChatDB v2, CellPhoneDB (via LIANA), CellPhoneDB v5, CellTalkDB, Cellinker (via LIANA), ConnectomeDB2025, Guide to Pharmacology (via LIANA), HPMR (via LIANA), ICELLNET (via LIANA), ICELLNET v2, Kirouac 2010 (via LIANA), LIANA consensus, LRdb, NicheNet v1, NicheNet v2, OmniPath ligrecextra, Pavlicev 2017, Qiao 2014, Ramilowski 2015, connectomeDB2020, iTALK; CCL signalling; secreted signaling; KEGG: hsa04060; Signaling by Chemokines; ligand-receptor; Chemokine: CC; secreted ligand; literature supported; stimulation; cytokine; PMID 24218476, 9207005, 10699158, 12645948, 11154210, 16221874, 10419462, 12967681, 9211859, 11470772, 9469461, 10910894
2. CCL16 (C-C motif chemokine 16): listed by CellCall (via LIANA), CellPhoneDB (via LIANA), CellPhoneDB v5, CellTalkDB, Cellinker (via LIANA), ConnectomeDB2025, ICELLNET (via LIANA), ICELLNET v2, LIANA consensus, LRdb, NicheNet v1, NicheNet v2, OmniPath ligrecextra, Qiao 2014, Ramilowski 2015, connectomeDB2020, iTALK; Signaling by Chemokines; ligand-receptor; Chemokine: CC; secreted ligand; literature supported; predicted; stimulation; cytokine; PMID 22633458, 10910894
3. CCL4 (C-C motif chemokine 4): listed by Baccin 2019 (via LIANA), CellCall (via LIANA), CellPhoneDB (via LIANA), CellTalkDB, Cellinker (via LIANA), ConnectomeDB2025, EMBRACE (via LIANA), LIANA consensus, LRdb, NicheNet v1, NicheNet v2, OmniPath ligrecextra, Pavlicev 2017, Qiao 2014, Ramilowski 2015, connectomeDB2020, iTALK; secreted ligand; literature supported; stimulation; cytokine; PMID 10699158, 9521068
4. CCL17 (C-C motif chemokine 17): listed by CellCall (via LIANA), CellTalkDB, Cellinker (via LIANA), ConnectomeDB2025, LIANA consensus, LRdb, NicheNet v1, NicheNet v2, OmniPath ligrecextra, Pavlicev 2017, Qiao 2014, Ramilowski 2015, connectomeDB2020, iTALK; secreted ligand; literature supported; stimulation; cytokine; PMID 10699158, 12832759, 9521068, 10910894
5. CCL18 (C-C motif chemokine 18): listed by CellCall (via LIANA), CellPhoneDB (via LIANA), CellPhoneDB v5, CellTalkDB, Cellinker (via LIANA), ConnectomeDB2025, ICELLNET (via LIANA), ICELLNET v2, LIANA consensus, LRdb, NicheNet v2, OmniPath ligrecextra, connectomeDB2020; Signaling by Chemokines; ligand-receptor; Chemokine: CC; secreted ligand; stimulation; PMID 24218476, 23999500
6. CCL8 (C-C motif chemokine 8): listed by ConnectomeDB2025, NicheNet v1, NicheNet v2, OmniPath ligrecextra; inferred from the human pair; stimulation; PMID 21217759
7. CCL4L2: listed by NicheNet v2, OmniPath ligrecextra; stimulation; PMID 9521068
8. SPP1 (Osteopontin): listed by CellPhoneDB (via LIANA), LIANA consensus
9. AGT (Angiotensinogen): listed by NicheNet v1; predicted
10. ANXA1 (Annexin A1): listed by NicheNet v1; predicted
11. APLN (Apelin): listed by NicheNet v1; predicted
12. APP (Amyloid-beta precursor protein): listed by NicheNet v1; predicted
13. C3 (Complement C3): listed by NicheNet v1; predicted
14. C5 (Complement C5): listed by NicheNet v1; predicted
15. CCL1 (I-309): listed by Kirouac 2010
16. CCL19 (C-C motif chemokine 19): listed by NicheNet v1; predicted
17. CCL20 (C-C motif chemokine 20): listed by NicheNet v1; predicted
18. CCL21 (C-C motif chemokine 21): listed by NicheNet v1; predicted
19. CCL25 (C-C motif chemokine 25): listed by NicheNet v1; predicted
20. CCL27 (C-C motif chemokine 27): listed by NicheNet v1; predicted
21. CCL28 (C-C motif chemokine 28): listed by NicheNet v1; predicted
22. CCL5 (C-C motif chemokine 5): listed by NicheNet v1; predicted
23. CORT (Cortistatin): listed by NicheNet v1; predicted
24. CXCL10 (C-X-C motif chemokine 10): listed by NicheNet v1; predicted
25. CXCL11 (C-X-C motif chemokine 11): listed by NicheNet v1; predicted
26. CXCL12 (Stromal cell-derived factor 1): listed by NicheNet v1; predicted
27. CXCL13 (C-X-C motif chemokine 13): listed by NicheNet v1; predicted
28. CXCL16 (C-X-C motif chemokine 16): listed by NicheNet v1; predicted
29. CXCL2 (C-X-C motif chemokine 2): listed by NicheNet v1; predicted
30. CXCL3 (C-X-C motif chemokine 3): listed by NicheNet v1; predicted
31. CXCL5 (C-X-C motif chemokine 5): listed by NicheNet v1; predicted
32. CXCL6 (C-X-C motif chemokine 6): listed by NicheNet v1; predicted
33. CXCL9 (C-X-C motif chemokine 9): listed by NicheNet v1; predicted
34. GAL (Galanin peptides): listed by NicheNet v1; predicted
35. HEBP1 (Heme-binding protein 1): listed by NicheNet v1; predicted
36. INSL5 (Insulin-like peptide INSL5): listed by NicheNet v1; predicted
37. KNG1 (Kininogen-1): listed by NicheNet v1; predicted
38. NMS (Neuromedin-S): listed by NicheNet v1; predicted
39. NMU (Neuromedin-U): listed by NicheNet v1; predicted
40. NPB (Neuropeptide B): listed by NicheNet v1; predicted
41. NPW (Neuropeptide W): listed by NicheNet v1; predicted
42. NPY (Pro-neuropeptide Y): listed by NicheNet v1; predicted
43. PDYN (Proenkephalin-B): listed by NicheNet v1; predicted
44. PENK (Proenkephalin-A): listed by NicheNet v1; predicted
45. PF4 (Platelet factor 4): listed by NicheNet v1; predicted
46. PMCH (Pro-MCH): listed by NicheNet v1; predicted
47. PNOC (Prepronociceptin): listed by NicheNet v1; predicted
48. POMC (Pro-opiomelanocortin): listed by NicheNet v1; predicted
49. PPBP (Platelet basic protein): listed by NicheNet v1; predicted
50. PPY (Pancreatic polypeptide prohormone): listed by NicheNet v1; predicted
51. PYY (Peptide YY): listed by NicheNet v1; predicted
52. RLN3 (Relaxin-3): listed by NicheNet v1; predicted
53. SAA1 (Serum amyloid A-1 protein): listed by NicheNet v1; predicted
54. SST (Somatostatin): listed by NicheNet v1; predicted

Receptor: CCR8
Protein name: C-C chemokine receptor type 8